ModelSEED biochemistry: compounds

castalin (cpd31522): formula C27H19O18, charge -1, mass 632.444; SMILES O=C1OC(CO)C(O)C2OC(=O)c3c(c(O)c(O)c(O)c3-c3c(O)c([O-])c(O)c4c3C(=O)OC2C4O)-c2c1cc(O)c(O)c2O; InChIKey PPUHUWSVCUJGTD-UHFFFAOYSA-M; MetaCyc CPD-17781
ochrobactin C (cpd31523): formula C38H61N4O13, charge -3, mass 781.919; SMILES CCCCCCC/C=C/C(=O)N(O)CCCC[C@H](NC(=O)CC(O)(CC(=O)N[C@@H](CCCCN(O)C(=O)/C=C/CCCCCCC)C(=O)[O-])C(=O)[O-])C(=O)[O-]; InChIKey SRZOJZLJGIZIGR-FMUJFSSXSA-K; MetaCyc CPD-21041
2-acetamido-3-acetamidino-2,3-dideoxy-alpha-D-mannuronate (cpd31525): formula C10H17N3O6, charge 0, mass 275.261; SMILES CC(=[NH2+])N[C@H]1[C@H](O)[C@@H](C(=O)[O-])O[C@H](O)[C@H]1NC(C)=O; InChIKey LLLDSXZYDBPJHE-FVAYPZGXSA-N; synonyms 2,3-diacetamidino-2,3-dideoxy-alpha-D-mannuronate; 2-acetamido-3-acetamidino-2,3-dideoxy-alpha-D-mannuronic acid; alpha-D-ManNAc3NAmA; MetaCyc CPD-15674
kaempferol 3-O-(4"-O-p-coumaroyl)-glucoside (cpd31526): formula C30H25O13, charge -1, mass 594.528; SMILES O=C(/C=C/c1ccc(O)cc1)O[C@H]1[C@H](O)[C@@H](O)[C@H](Oc2c(-c3ccc(O)cc3)oc3cc([O-])cc(O)c3c2=O)O[C@@H]1CO; InChIKey MUKDIIVMECIYQR-BQCCONABSA-M; MetaCyc CPD-14991; reaction: CoA + kaempferol 3-O-(4"-O-p-coumaroyl)-glucoside => 4-Coumaroyl-CoA + Kaempferol 3-O-glucoside (rxn44426)
N2-[(1S)-1-carboxy-3-phenylpropyl]-L-lysyl-L-proline (cpd31528): formula C21H31N3O5, charge 0, mass 404.485; SMILES [NH3+]CCCC[C@H]([NH2+][C@@H](CCc1ccccc1)C(=O)[O-])C(=O)N1CCCC1C(=O)[O-]; InChIKey RLAWWYSOJDYHDC-UBFHEZILSA-N; synonyms lisinopril; MetaCyc CPD-15328
2-hydroxy-6-[(8Z,11Z)-pentadeca-8,11,14-trienyl]benzoate (cpd31529): formula C22H29O3, charge -1, mass 341.469; SMILES C=CC/C=C\C/C=C\CCCCCCCc1cccc(O)c1C(=O)[O-]; InChIKey QUVGEKPNSCFQIR-UTOQUPLUSA-M; synonyms 2-hydroxy-6-[(8Z,11Z)-pentadeca-8,11,14-trienyl]benzoic acid; MetaCyc CPD-14640
(9Z)-tetradecen-1-yl acetate (cpd31534): formula C16H30O2, charge 0, mass 254.412; SMILES CCCC/C=C\CCCCCCCCOC(C)=O; InChIKey XXPBOEBNDHAAQH-SREVYHEPSA-N; synonyms (Z)-tetradec-9-en-1-yl acetate; MetaCyc CPD-17810; reaction: Acetyl-CoA + (9Z)-tetradecenol <=> CoA + (9Z)-tetradecen-1-yl acetate (rxn41258)
dimethyl[3-phenyl-3-(pyridin-2-yl)propyl]amine (cpd31535): formula C16H21N2, charge 1, mass 241.355; SMILES C[NH+](C)CCC(c1ccccc1)c1ccccn1; InChIKey IJHNSHDBIRRJRN-UHFFFAOYSA-O; synonyms pheniramine; MetaCyc CPD-20630
(9S,13S)-10-OPEA (cpd31536): formula C18H29O3, charge -1, mass 293.425; SMILES CCCCC[C@H]1C=CC(=O)[C@H]1CCCCCCCC(=O)[O-]; InChIKey WKABMUFTMQMEAJ-HOTGVXAUSA-M; synonyms (9S,13S)-10-oxo-11-phytoenoate; (9S,13S)-10-oxo-11-phytoenoic acid; MetaCyc CPD-19382
C65 dolichol (cpd31538): formula C65H108O, charge 0, mass 905.568; SMILES CC(C)=CCC/C(C)=C/CC/C(C)=C/CC/C(C)=C\CC/C(C)=C\CC/C(C)=C\CC/C(C)=C\CC/C(C)=C\CC/C(C)=C\CC/C(C)=C\CC/C(C)=C\CC/C(C)=C\CCC(C)CCO; InChIKey OFJXGJSGCOZLHK-RNQKJOTESA-N; synonyms dolichol-13; MetaCyc CPD-17843
(2R)-2-chloropropanoic acid (cpd31541): formula C3H4ClO2, charge -1, mass 107.516; SMILES C[C@@H](Cl)C(=O)[O-]; InChIKey GAWAYYRQGQZKCR-UWTATZPHSA-M; synonyms (R)-(+)-2-chloropropionic acid; (R)-2-chloropropanoate; MetaCyc CPD-16149
5-hydroxy-6-methylbenzimidazole (cpd31544): formula C8H8N2O, charge 0, mass 148.164; SMILES Cc1cc2[nH]cnc2cc1O; InChIKey OGWAVYOQIIYPHZ-UHFFFAOYSA-N; MetaCyc CPD-18526
TAN 1612 (cpd31545): formula C21H17O9, charge -1, mass 414.368; SMILES COc1cc(O)c2c(O)c3c(cc2c1)CC1(O)CC(=O)[C-](C(C)=O)C(=O)C1(O)C3=O; InChIKey RQMIMGBLTMWGKS-UHFFFAOYSA-N; synonyms 3-acetyl-4a,6,7,12a-tetrahydroxy-9-methoxy-4,5-dioxo-1,4,4a,5,12,12a-hexahydrotetracen-2-olate; TAN-1612; TAN1612; MetaCyc CPD-17879; ChEBI 146217; reaction: S-Adenosyl-L-methionine + 2-acetyl-3,4a,8,10,11,12a-hexahydroxy-1,4,4a,5,12,12a-hexahydrotetracene-1,12-dione <=> S-Adenosyl-homocysteine + H+ + TAN 1612 (rxn55603)
5'-IDA (cpd31546): formula C10H12IN5O3, charge 0, mass 377.141; SMILES Nc1ncnc2c1ncn2[C@@H]1O[C@H](CI)[C@@H](O)[C@H]1O; InChIKey FUWWLIOFNXNKQR-KQYNXXCUSA-N; synonyms 5'-deoxy-5'-iodoadenosine; 5'-iodo-5'-deoxyadenosine; MetaCyc CPD-20656
S-methyl-L-cysteinylglycine (cpd31547): formula C6H12N2O3S, charge 0, mass 192.232; SMILES CSC[C@H]([NH3+])C(=O)NCC(=O)[O-]; InChIKey IBYGDPFBVGZMRY-BYPYZUCNSA-N; MetaCyc CPD-21202; reaction: H2O + S-Methyl GSH <=> L-Glutamate + S-methyl-L-cysteinylglycine (rxn47149)
L-gamma-glutamyl-3-sulfino-L-alanylglycine (cpd31549): formula C10H15N3O8S, charge -2, mass 337.304; SMILES [NH3+][C@@H](CCC(=O)N[C@@H](CS(=O)[O-])C(=O)NCC(=O)[O-])C(=O)[O-]; InChIKey DMAPAHUEYHXRFI-WDSKDSINSA-L; synonyms glutathione sulfinate; glutathione sulfinic acid; MetaCyc CPD-19975
2,3,5,6,-tetramethyl-1,4-pyrazine (cpd31553): formula C8H12N2, charge 0, mass 136.196; SMILES Cc1nc(C)c(C)nc1C; InChIKey FINHMKGKINIASC-UHFFFAOYSA-N; synonyms 2,3,5,6-tetramethylpyrazine; chuanxingzine; ligustrazine; tetramethylpyrazine; MetaCyc CPD-15901; reaction: O2 + H+ + NADH-P-OR-NOP + 2,3,5,6,-tetramethyl-1,4-pyrazine <=> NAD-P-OR-NOP + (Z)-N,N'-(but-2-ene-2,3-diyl)diacetamide (rxn48140)
3-[(2S,4S,5R)-5,6-dichloro-2,4-dimethyl-1-oxohexyl]-4-hydroxy-5,6-dimethoxy-2(1H)-pyridinone (cpd31554): formula C15H20Cl2NO5, charge -1, mass 366.241; SMILES COc1[nH]c(=O)c(C(=O)[C@@H](C)C[C@H](C)[C@@H](Cl)CCl)c([O-])c1OC; InChIKey OVULNOOPECCZRG-CIUDSAMLSA-M; synonyms atpenin A5; MetaCyc CPD-15891
phosphatidylglycerolphosphate (1-palmitoyl, 2-palmitoleoyl) (cpd31555): formula C38H71O13P2, charge -3, mass 797.919; SMILES CCCCCC/C=C\CCCCCCCC(=O)O[C@H](COC(=O)CCCCCCCCCCCCCCC)COP(=O)([O-])OC[C@@H](O)COP(=O)([O-])[O-]; InChIKey RCAKEXBGCGLMOX-DCQLZOMZSA-K; MetaCyc CPD-18359
2-aminoacetophenone (cpd31556): formula C8H9NO, charge 0, mass 135.165; SMILES CC(=O)c1ccccc1N; InChIKey GTDQGKWDWVUKTI-UHFFFAOYSA-N; MetaCyc CPD-19116; reaction: H+ + (2-aminobenzoyl)acetate => CO2 + 2-aminoacetophenone (rxn44596)
deacetylravidomycin V (cpd31558): formula C29H32NO8, charge 1, mass 522.574; SMILES C=Cc1cc(OC)c2c(c1)c(=O)oc1c2cc(OC)c2c(O)ccc([C@@H]3O[C@@H](C)[C@H](O)[C@H]([NH+](C)C)[C@H]3O)c21; InChIKey ZHXCTIMNNKVMJM-YVTOXBEXSA-O; MetaCyc CPD-18160
sucrose 3-lauroyl-4-isovaleroyl-3'-acetate (cpd31559): formula C31H54O14, charge 0, mass 650.759; SMILES CCCCCCCCCCCC(=O)O[C@@H]1[C@@H](O)[C@@H](O[C@]2(CO)O[C@H](CO)[C@@H](O)[C@@H]2OC(C)=O)O[C@H](CO)[C@H]1OC(=O)CC(C)C; InChIKey ZAOQZIXHXYWKEC-WQWWKYESSA-N; synonyms 3'-acetyl-3-dodecanoyl-4-(3-methylbutanoyl)sucrose; 3'-acetyl-3-lauryl-4-(isovaleryl)sucrose; MetaCyc CPD-19130; reaction: Acetyl-CoA + sucrose-3-lauroyl-4-isovalerate <=> CoA + sucrose 3-lauroyl-4-isovaleroyl-3'-acetate (rxn59894)
phosphatidylethanolamine (1-palmitoyl, 2-cis-9,10-methylene hexadecanoyl) (cpd31560): formula C38H74NO8P, charge 0, mass 703.978; SMILES CCCCCCCCCCCCCCCC(=O)OC[C@H](COP(=O)([O-])OCC[NH3+])OC(=O)CCCCCCCC1CC1CCCCCC; InChIKey XMJNEOHBOWKSJE-QAVQJDDCSA-N; MetaCyc CPD-18371
kaempferide 7-O-glucoside (cpd31562): formula C22H21O11, charge -1, mass 462.409; SMILES COc1ccc(-c2oc3cc(O[C@@H]4O[C@H](CO)[C@@H](O)[C@H](O)[C@H]4O)cc(O)c3c(=O)c2[O-])cc1; InChIKey XJQKYCNSLNPXDD-XMHBHJPISA-M; synonyms kaempferide 7-glucoside; MetaCyc CPD-14971
glyceollin IV (cpd31565): formula C21H22O5, charge 0, mass 354.402; SMILES COc1cc2c(cc1CC=C(C)C)[C@@H]1Oc3cc(O)ccc3[C@]1(O)CO2; InChIKey WOKIXZBYDPTMJD-LEWJYISDSA-N; MetaCyc CPD-20043
(2E)-4-methylpent-2-enoate (cpd31566): formula C6H9O2, charge -1, mass 113.136; SMILES CC(C)/C=C/C(=O)[O-]; InChIKey QAOXMQCWUWZZNC-ONEGZZNKSA-M; MetaCyc CPD-21490; reaction: ETF-Oxidized + 4-methylpentanoate <=> ETF-Reduced + (2E)-4-methylpent-2-enoate (rxn59071)
ambiguine N (cpd31567): formula C26H32N2O2, charge 0, mass 404.551; SMILES [C-]#[N+][C@]12C[C@@H](O)C(C)(C)c3[nH]c4cccc5c4c3[C@]1(O)[C@H](CC[C@]2(C)C=C)C5(C)C; InChIKey KAXIDSYNDHUROH-OWINPNOJSA-N; MetaCyc CPD-20785
GDP group (cpd31570): formula C10H13N5O11P2, mass 441.187; MetaCyc GDP-GROUP
7-neopterin (cpd31571): formula C9H11N5O3, charge 0, mass 237.218; SMILES C[C@@H](O)[C@@H](O)c1cnc2c(=O)[nH]c(N)nc2n1; InChIKey LNXRKRFGNHXANN-AWFVSMACSA-N; synonyms D-erythro-isoneopterin; anapterin; MetaCyc CPD-15313
polymyxin Ile-B1 (cpd31572): formula C56H103N16O13, charge 5, mass 1208.529; SMILES CCC(C)C1NC(=O)[C@@H](Cc2ccccc2)NC(=O)[C@H](CC[NH3+])NC(=O)[C@@H](NC(=O)[C@H](CC[NH3+])NC(=O)[C@@H](NC(=O)[C@H](CC[NH3+])NC(=O)CCCC[C@H](C)CC)[C@@H](C)O)CCNC(=O)[C@H]([C@@H](C)O)NC(=O)[C@H](CC[NH3+])NC(=O)[C@H](CC[NH3+])NC1=O; InChIKey YAMZKVXJHUGXEM-LMCCACNJSA-S; MetaCyc CPD-20058
sucrose-2-(5-methyl)hexanoate (cpd31575): formula C19H34O12, charge 0, mass 454.47; SMILES CC(C)CCCC(=O)O[C@H]1[C@@H](O[C@]2(CO)O[C@H](CO)[C@@H](O)[C@@H]2O)O[C@H](CO)[C@@H](O)[C@@H]1O; InChIKey MSMNVEPVORIHKP-RVCVYJABSA-N; synonyms 2-(5-methyl)hexanoyl-sucrose; MetaCyc CPD-20288
3-cis-tetradecenoyl coenzyme A (cpd31577): formula C35H56N7O17P3S, charge -4, mass 971.845; SMILES CCCCCCCCCC/C=C\CC(=O)SCCNC(=O)CCNC(=O)[C@H](O)C(C)(C)COP(=O)([O-])OP(=O)([O-])OC[C@H]1O[C@@H](n2cnc3c(N)ncnc32)[C@H](O)[C@@H]1OP(=O)([O-])[O-]; InChIKey SSOCUKXLUZQJHU-AOVQAXKGSA-J; synonyms (3Z)-tetradecenoyl-CoA; (Z)-tetradec-3-enoyl-CoA; (Z)-tetradec-3-enoyl-CoA tetraanion; (Z)-tetradec-3-enoyl-CoA(4-); 3-cis-tetradecenoyl-CoA; cis-tetradec-3-enoyl-CoA; cis-tetradec-3-enoyl-CoA tetraanion; n-C14:1CoA; MetaCyc CPD-14730; ChEBI 61968; reaction: (2E)-Tetradecenoyl-CoA <=> 3-cis-tetradecenoyl coenzyme A (rxn49911)
2,7,11-cembratriene-4,6-diol, beta-isomer (cpd31578): formula C20H34O2, charge 0, mass 306.487; SMILES C/C1=C\[C@H](O)C[C@@](C)(O)/C=C/[C@H](C(C)C)CC/C(C)=C/CC1; InChIKey RIVKDDXPCFBMOV-PZSVDHCGSA-N; synonyms beta-cembratriene-4,6-diol; MetaCyc CPD-18856; reaction: O2 + H+ + NADH-P-OR-NOP + beta-cembratriene-ol <=> H2O + NAD-P-OR-NOP + 2,7,11-cembratriene-4,6-diol, beta-isomer (rxn60682)
phosphatidylglycerol (1-palmitoyl, 2-myristoyl) (cpd31579): formula C36H70O10P, charge -1, mass 693.917; SMILES CCCCCCCCCCCCCCCC(=O)OC[C@H](COP(=O)([O-])OC[C@@H](O)CO)OC(=O)CCCCCCCCCCCCC; InChIKey PSYBVECDCRLWFY-SZAHLOSFSA-M; MetaCyc CPD-18393
a dimer of adjacent 2'-deoxycytidine and thymidine in DNA (cpd31582): formula C19H23N5O17P3R2, charge -3; SMILES *OP(=O)([O-])OC[C@H]1O[C@@H]2C[C@@H]1OP(=O)([O-])OC[C@H]1O[C@H](C[C@@H]1OP(=O)([O-])O*)N1C(=O)NC(=O)[C@@]3(C)[C@H]4C(=N)NC(=O)N2[C@H]4[C@@H]13; MetaCyc CPD-20743; reaction: hn + a dimer of adjacent 2'-deoxycytidine and thymidine in DNA <=> adjacent 2'-deoxycytidine-thymidine in DNA (rxn48252)
4-pyridoxate 5'-phosphate (cpd31583): formula C8H8NO7P, charge -2, mass 260.12; SMILES Cc1[nH+]cc(COP(=O)([O-])[O-])c(C(=O)[O-])c1O; InChIKey FTQNPJLEFOEFIU-UHFFFAOYSA-L; synonyms 4-pyridoxic acid 5'-phosphate; MetaCyc CPD-15563
glycolamide (cpd31584): formula C2H5NO2, charge 0, mass 75.067; SMILES NC(=O)CO; InChIKey TZGPACAKMCUCKX-UHFFFAOYSA-N; MetaCyc CPD-14534
12-epi-hapalindole F (isothiocyanate) (cpd31585): formula C21H23ClN2S, charge 0, mass 370.939; SMILES C=C[C@]1(C)[C@H](Cl)C[C@H](C(=C)C)[C@@H](c2c[nH]c3ccccc23)[C@H]1N=C=S; InChIKey GRQUFNAGGOBDNI-CMWLGVBASA-N; MetaCyc CPD-20817
(E)-N-(1-phenylpropan-2-ylidene)hydroxylamine (cpd31587): formula C9H11NO, charge 0, mass 149.192; SMILES C/C(Cc1ccccc1)=N\O; InChIKey AUYFJUMCPAMOKN-CSKARUKUSA-N; MetaCyc CPD-20959; reaction: NADPH + O2 + H+ + N-(1-phenylpropan-2-yl)hydroxylamine => 2 H2O + NADP + (E)-N-(1-phenylpropan-2-ylidene)hydroxylamine (rxn44658)
2-methyl-octadec-2,9-dienoate (cpd31588): formula C19H33O2, charge -1, mass 293.468; SMILES CCCCCCCC/C=C\CCCCC/C=C(\C)C(=O)[O-]; InChIKey YUAWWLDZDLCLRQ-APUJEFNWSA-M; synonyms (2E,9Z)-2-methyloctadeca-2,9-dienoate; MetaCyc CPD-18668; reaction: NADPH + H+ + D-methylmalonyl-CoA + 16:1-delta9-CoA => NADP + 2 CoA + CO2 + 2-methyl-octadec-2,9-dienoate (rxn48188)
2-methylpentanoate (cpd31589): formula C6H11O2, charge -1, mass 115.152; SMILES CCCC(C)C(=O)[O-]; InChIKey OVBFMEVBMNZIBR-UHFFFAOYSA-M; synonyms 2-methylvalerate; alpha-methylvalerate; MetaCyc CPD-15866; ChEBI 167611; reaction: ATP + CoA + 2-methylpentanoate <=> PPi + AMP + 2-methylvaleryl-CoA (rxn56215)